Candidate Homo sapiens genes, from OCR of the figure and alias matching: KRAS, HRAS, NRAS, GPHA2, PRKAR1A, PRKAR1B, PRKAR2A, PRKAR2B, PRKACA, PRKACB, PRKACG, MTG1, RRAGC, RPTOR, MLST8, CRTC1

Caption: PKA and TORC1 connect the presence of glucose and amino acids/nitrogen levels respectively with cell proliferation in yeast. See the introduction for details
Paper: TORC1 regulates the transcriptional response to glucose and developmental cycle via the Tap42-Sit4-Rrd1/2 pathway in Saccharomyces cerevisiae. Mohammad Alfatah, et al. BMC Biol. 2021;19:95. PMC8103650, F1
Pathway figure: TORC1 regulates the transcriptional response to glucose and developmental cycle via the Tap42-Sit4-Rrd1/2 pathway in Saccharomyces cerevisiae
